Regulon: DVU2114 regulon
Species: Desulfovibrio vulgaris str. Miyazaki F
Database: RegPrecise 3
Regulator family: Fis
Regulator locus tag: DvMF_2748
Regulog: DVU2114 - Desulfovibrionales
Regulator type: Transcription factor
Size: 35 genes in 2 operons
Method: comparative genomics reconstruction; positions are relative to the first gene's start codon

Regulated operons:
- DvMF_2747-DvMF_2746-DvMF_2745-DvMF_2744-DvMF_2743-DvMF_2742-cpaC-DvMF_2740-DvMF_2739-cpaF-DvMF_2737-DvMF_2736-DvMF_2735-DvMF_2734-DvMF_2733-DvMF_2732-DvMF_2731. Sites: GATCCAAGAATCCTAGATT at -338 (score 5.4); ACTCCAAGATTTGTGGATT at -235 (score 5.2). Genes: DvMF_2747: Flp pilus assembly protein, pilin Flp; DvMF_2746: Flp pilus assembly protein, pilin Flp; DvMF_2745: Flp pilus assembly protein, pilin Flp; DvMF_2744: Flp pilus assembly protein, pilin Flp; DvMF_2743: Type IV prepilin peptidase TadV/CpaA; DvMF_2742: Flp pilus assembly protein RcpC/CpaB; cpaC (DvMF_2741): Type II/IV secretion system secretin RcpA/CpaC, associated with Flp pilus assembly; DvMF_2740: hypothetical protein; DvMF_2739: Type II/IV secretion system ATPase TadZ/CpaE, associated with Flp pilus assembly; cpaF (DvMF_2738): Type II/IV secretion system ATP hydrolase TadA/VirB11/CpaF, TadA subfamily; DvMF_2737: Flp pilus assembly protein TadB; DvMF_2736: Type II/IV secretion system protein TadC, associated with Flp pilus assembly; DvMF_2735: Flp pilus assembly protein TadD, contains TPR repeat; DvMF_2734: hypothetical protein; DvMF_2733: Von Willebrand factor type A domain protein, associated with Flp pilus assembly; DvMF_2732: Similar to TadZ/CpaE, associated with Flp pilus assembly; DvMF_2731: sensory box histidine kinase/response regulator.
- DvMF_2747-DvMF_2746-DvMF_2745-DvMF_2744-DvMF_2743-DvMF_2742-DvMF_2741-DvMF_2740-DvMF_2739-DvMF_2738-DvMF_2737-DvMF_2736-DvMF_2735-DvMF_2734-DvMF_2733-DvMF_2732-DvMF_2731-DvMF_2730. Sites: GATCCAAGAATCCTAGATT at -338 (score 5.4); ACTCCAAGATTTGTGGATT at -235 (score 5.2). Genes: DvMF_2747: Flp pilus assembly protein, pilin Flp; DvMF_2746: Flp pilus assembly protein, pilin Flp; DvMF_2745: Flp pilus assembly protein, pilin Flp; DvMF_2744: Flp pilus assembly protein, pilin Flp; DvMF_2743: Type IV prepilin peptidase TadV/CpaA; DvMF_2742: Flp pilus assembly protein RcpC/CpaB; DvMF_2741: Type II/IV secretion system secretin RcpA/CpaC, associated with Flp pilus assembly; DvMF_2740: hypothetical protein; DvMF_2739: Type II/IV secretion system ATPase TadZ/CpaE, associated with Flp pilus assembly; DvMF_2738: type II/IV secretion system protein; DvMF_2737: Flp pilus assembly protein TadB; DvMF_2736: Type II/IV secretion system protein TadC, associated with Flp pilus assembly; DvMF_2735: Flp pilus assembly protein TadD, contains TPR repeat; DvMF_2734: hypothetical protein; DvMF_2733: Von Willebrand factor type A domain protein, associated with Flp pilus assembly; DvMF_2732: Similar to TadZ/CpaE, associated with Flp pilus assembly; DvMF_2731: multi-sensor hybrid histidine kinase; DvMF_2730: hypothetical protein.
